Reaction: menaquinol-8 (MNXM1368770) [side 1] + CO2 (MNXM13) [side 1] = menaquinone-8 (MNXM1370054) [side 1] + H(+) (MNXM1) [side 1] + formate (MNXM39) [side 2]
Mass and charge balanced. Transport between compartments.
Compounds:
- menaquinol-8 (MNXM1368770; chebi:61684), C51H74O2, charge 0, SMILES CC(C)=CCC/C(C)=C/CC/C(C)=C/CC/C(C)=C/CC/C(C)=C/CC/C(C)=C/CC/C(C)=C/CC/C(C)=C/CC1=C(C)C(O)=C2C=CC=CC2=C1O
- CO2 (MNXM13; chebi:16526), CO2, charge 0, SMILES O=C=O
- menaquinone-8 (MNXM1370054; chebi:44027), C51H72O2, charge 0, SMILES CC(C)=CCC/C(C)=C/CC/C(C)=C/CC/C(C)=C/CC/C(C)=C/CC/C(C)=C/CC/C(C)=C/CC/C(C)=C/CC1=C(C)C(=O)C2=C(C=CC=C2)C1=O
- H(+) (MNXM1; mnx:PROTON), H, charge 1, SMILES [H+]
- formate (MNXM39; chebi:15740), CHO2, charge -1, SMILES [H]C(=O)[O-]

The same reaction in each source database:
- ModelSEED: Formate [outside] + H+ [outside] + Menaquinone 8 [inside] = CO2 [inside] + Menaquinol 8 [inside]

Names: Formate Dehydrogenase (menaquinone-8) (periplasm); FDH5pp; Formate Dehydrogenase (menaquinone-8); formate dehydrogenase (cytochrome)
EC numbers: 1.2.2.1 (formate dehydrogenase (cytochrome))
Source identifiers: ModelSEED rxn13640
MetaNetX MNXR137603
